EC 4.1.2.16: 2-dehydro-3-deoxy-phosphooctonate aldolase (BRENDA)
Class: Lyases > Carbon-carbon lyases > Aldehyde-lyases
transferred to EC 2.5.1.55
Synonyms: 3-deoxy-D-manno-octulosonic acid 8-phosphate synthetase, KDO 8-P synthase, KDO-8-phosphate synthetase, Phospho-2-dehydro-3-deoxyoctonate aldolase